Type: protein
Organism: Homo sapiens

Targets:
1. [this protein] up-regulates Neurite_outgrowth (phenotype) (indirect). PMID 25492866
2. [this protein] up-regulates Synaptic_vesicle_exocytosis (phenotype) (indirect). PMID 20360680
3. [this protein] up-regulates the activity of VPS13B by binding. PMID 25492866
4. [this protein] down-regulates the activity of VPS13B by binding. PMID 25492866

Regulator: RAB6C
Identifier: Q9H0N0
Protein name: Ras-related protein Rab-6C